MNXR188307: B-ketoacyl synthetase (C20:0)

Reaction: acetyl-CoA (MNXM1104266) + 9 malonyl-CoA (MNXM1106093) + 18 NADPH (MNXM738702) = 9 CO2 (MNXM13) + 18 NADP(+) (MNXM5) + 10 CoA (MNXM727276) + Fatty Acid (C20:0) (MNXM92314) + 8 H2O (WATER)
Not balanced or not checked.
Compounds:
- acetyl-CoA (MNXM1104266; chebi:57288), C23H34N7O17P3S, charge -4, SMILES CC(=O)SCCNC(=O)CCNC(=O)[C@H](O)C(C)(C)COP(=O)([O-])OP(=O)([O-])OC[C@H]1O[C@@H](N2C=NC3=C2N=CN=C3N)[C@H](O)[C@@H]1OP(=O)([O-])[O-]
- malonyl-CoA (MNXM1106093; chebi:57384), C24H33N7O19P3S, charge -5, SMILES CC(C)(COP(=O)([O-])OP(=O)([O-])OC[C@H]1O[C@@H](N2C=NC3=C2N=CN=C3N)[C@H](O)[C@@H]1OP(=O)([O-])[O-])[C@@H](O)C(=O)NCCC(=O)NCCSC(=O)CC(=O)[O-]
- NADPH (MNXM738702; chebi:57783), C21H26N7O17P3, charge -4, SMILES NC(=O)C1=CN([C@@H]2O[C@H](COP(=O)([O-])OP(=O)([O-])OC[C@H]3O[C@@H](N4C=NC5=C4N=CN=C5N)[C@H](OP(=O)([O-])[O-])[C@@H]3O)[C@@H](O)[C@H]2O)C=CC1
- CO2 (MNXM13; chebi:16526), CO2, charge 0, SMILES O=C=O
- NADP(+) (MNXM5; chebi:58349), C21H25N7O17P3, charge -3, SMILES NC(=O)C1=CC=C[N+]([C@@H]2O[C@H](COP(=O)([O-])OP(=O)([O-])OC[C@H]3O[C@@H](N4C=NC5=C4N=CN=C5N)[C@H](OP(=O)([O-])[O-])[C@@H]3O)[C@@H](O)[C@H]2O)=C1
- CoA (MNXM727276; chebi:57287), C21H32N7O16P3S, charge -4, SMILES CC(C)(COP(=O)([O-])OP(=O)([O-])OC[C@H]1O[C@@H](N2C=NC3=C2N=CN=C3N)[C@H](O)[C@@H]1OP(=O)([O-])[O-])[C@@H](O)C(=O)NCCC(=O)NCCS
- Fatty Acid (C20:0) (MNXM92314; biggM:fa20n)
- H2O (WATER; mnx:WATER), H2O, charge 0, SMILES [H]O[H]

The same reaction in each source database:
- BiGG KAS20SA (B-ketoacyl synthetase (C20:0)): 9 CO2 CO2 + 10 Coenzyme A + 8 H2O H2O + 18 Nicotinamide adenine dinucleotide phosphate + Fatty Acid (C20:0) = Acetyl-CoA + 26 H+ + 9 Malonyl CoA C24H33N7O19P3S + 18 Nicotinamide adenine dinucleotide phosphate - reduced
- ModelSEED rxn10864 (b-ketoacyl synthetase (C20:0); KAS20SA): 18 NADPH + Acetyl-CoA + 26 H+ + 9 Malonyl-CoA = 8 H2O + 18 NADP + 10 CoA + 9 CO2 + Fatty Acid (C20:0)
